sulfoquinovosidase
Rhea reaction RHEA:49452

Enzyme classification: EC 3.2.1.199, sulfoquinovosidase
Equation: a 6-sulfo-alpha-D-quinovosyldiacylglycerol + H2O = 6-sulfo-alpha-D-quinovose + a 1,2-diacyl-sn-glycerol
Left side:
- a 6-sulfo-alpha-D-quinovosyldiacylglycerol [1,2-diacyl-3-(α-D-6-sulfoquinovosyl)-sn-glycerol(1−)]: CHEBI:131487; formula C11H15O12SR2, charge -1; SMILES *C(=O)OC[C@H](CO[C@H]1O[C@H](CS(=O)(=O)[O-])[C@@H](O)[C@H](O)[C@H]1O)OC(*)=O
- H2O [water]: CHEBI:15377; formula H2O, charge 0; SMILES O
Right side:
- 6-sulfo-alpha-D-quinovose [6-sulfo-α-D-quinovose(1−)]: CHEBI:142956; formula C6H11O8S, charge -1; SMILES O=S(=O)([O-])C[C@H]1O[C@H](O)[C@H](O)[C@@H](O)[C@@H]1O
- a 1,2-diacyl-sn-glycerol [1,2-diacyl-sn-glycerol]: CHEBI:17815; formula C5H6O5R2, charge 0; SMILES [1*]C(=O)OC[C@H](CO)OC([2*])=O
Reaction SMILES (left to right): *C(=O)OC[C@H](CO[C@H]1O[C@H](CS(=O)(=O)[O-])[C@@H](O)[C@H](O)[C@H]1O)OC(*)=O.[H]O[H]>>O=S(=O)([O-])C[C@H]1O[C@H](O)[C@H](O)[C@@H](O)[C@@H]1O.[1*]C(=O)OC[C@H](CO)OC([2*])=O
Status: approved, chemically balanced.
Gene Ontology function: GO:1990929 sulfoquinovosidase activity
Cross-references: EcoCyc RXN-17700; MetaCyc RXN-17700; KEGG R11543

Enzymes curated in Swiss-Prot (1 proteins, 1 organisms):
- Escherichia coli (strain K12): yihQ, Sulfoquinovosidase (P32138; experimental; PMID:26878550)

Literature: PMID:26878550
